Organism: Streptococcus thermophilus (strain ATCC BAA-250 / LMG 18311)

Sub-pathway: (S)-tetrahydrodipicolinate from L-aspartate
Step 4 of 4: 4-hydroxy-tetrahydrodipicolinate reductase, gene dapB (stu0424), UniProt Q5M5P2, EC 1.17.1.8
  (S)-2,3,4,5-tetrahydrodipicolinate + NAD(+) + H2O = (2S,4S)-4-hydroxy-2,3,4,5-tetrahydrodipicolinate + NADH + H(+) [RHEA:35323]
  (S)-2,3,4,5-tetrahydrodipicolinate + NADP(+) + H2O = (2S,4S)-4-hydroxy-2,3,4,5-tetrahydrodipicolinate + NADPH + H(+) [RHEA:35331]
  Location: Cytoplasm
  Function: Catalyzes the conversion of 4-hydroxy-tetrahydrodipicolinate (HTPA) to tetrahydrodipicolinate.
  Evidence for the pathway: by sequence model

Sub-pathway: LL-2,6-diaminopimelate from (S)-tetrahydrodipicolinate (acetylase route)
Step 1 of 3: 2,3,4,5-tetrahydropyridine-2,6-dicarboxylate N-acetyltransferase, gene dapH (stu1839), UniProt Q5M2I4, EC 2.3.1.89
  (S)-2,3,4,5-tetrahydrodipicolinate + acetyl-CoA + H2O = L-2-acetamido-6-oxoheptanedioate + CoA [RHEA:13085]
  Function: Catalyzes the transfer of an acetyl group from acetyl-CoA to tetrahydrodipicolinate.
  Evidence for the pathway: by sequence model
Step 3 of 3: N-acetyldiaminopimelate deacetylase, gene stu1838, UniProt Q5M2I5, EC 3.5.1.47
  N-acetyl-(2S,6S)-2,6-diaminopimelate + H2O = (2S,6S)-2,6-diaminopimelate + acetate [RHEA:20405]
  Function: Catalyzes the conversion of N-acetyl-diaminopimelate to diaminopimelate and acetate.
  Evidence for the pathway: by sequence model

Pathway: L-lysine biosynthesis via DAP pathway (amino-acid biosynthesis) in Streptococcus thermophilus (strain ATCC BAA-250 / LMG 18311).
